MNXR142221: R04622

Reaction: AH2 + D-erythro-neopterin = Dihydroneopterin + A
Not balanced or not checked.

The same reaction in each source database:
- ModelSEED rxn06746 (R04622): Dihydroneopterin + A = Neopterin + AH2
